ITK-SLP-76 complex, anti-TCR stimulated

Organism: Homo sapiens

Subunits
Tyrosine-protein kinase ITK/TSK (ITK, UniProt Q08881), EC 2.7.10.2. Plays a role in T-cell proliferation and differentiation
Lymphocyte cytosolic protein 2 (LCP2, UniProt Q13094)